MNXR203525: resveratrol 4'-O-methyltransferase

Reaction: S-adenosyl-L-homocysteine + 4'-O-methylisorhapontigenin + H(+) = S-adenosyl-L-methionine + isorhapontigenin
Mass and charge balanced.
Compounds:
- S-adenosyl-L-homocysteine (MNXM1102167; chebi:57856), C14H20N6O5S, charge 0, SMILES NC1=NC=NC2=C1N=CN2[C@@H]1O[C@H](CSCC[C@H]([NH3+])C(=O)[O-])[C@@H](O)[C@H]1O
- 4'-O-methylisorhapontigenin (MNXM1411979; chebi:232111), C16H16O4, charge 0, SMILES COC1=C(OC)C=C(/C=C/C2=CC(O)=CC(O)=C2)C=C1
- H(+) (MNXM1; mnx:PROTON), H, charge 1, SMILES [H+]
- S-adenosyl-L-methionine (MNXM1363767; chebi:59789), C15H23N6O5S, charge 1, SMILES C[S+](CC[C@H]([NH3+])C(=O)[O-])C[C@H]1O[C@@H](N2C=NC3=C2N=CN=C3N)[C@H](O)[C@@H]1O
- isorhapontigenin (MNXM808865; chebi:167830), C15H14O4, charge 0, SMILES COC1=C(O)C=CC(/C=C/C2=CC(O)=CC(O)=C2)=C1
EC numbers: 2.1.1.399 (resveratrol 4'-O-methyltransferase)

The same reaction in each source database:
- Rhea 82215: isorhapontigenin + S-adenosyl-L-methionine = 4'-O-methylisorhapontigenin + S-adenosyl-L-homocysteine + H(+)
